Reaction: 1-Nitrosonaphthalene <-> N-Hydroxy-1-aminonaphthalene (SABIO-RK)
Pathways: Metabolism of xenobiotics by cytochrome P450
KEGG Reaction: R07029